Reaction: mannose-(inositol-P)2-ceramide, ceramide-2 (24C), yeast-specific + 100 H2O = 100 Mannose inositol P 2 + 100 N-tetracosanoyl-(4R)-hydroxysphinganine
Not balanced or not checked.

The same reaction in each source database:
- ModelSEED: H2O + 0.01 mannose-(inositol-P)2-ceramide, ceramide-2 (24C), yeast-specific = H+ + Ceramide-2 Phytosphingosine:n-C24:0) + Mannose-(inositol-P)2

Names: Mannose-(inositol-P)2-ceramide, ceramide-2 (24C) phospholipase C; MIP2C224PLC_SC

Source identifiers: ModelSEED rxn13349
MetaNetX MNXR144849
